TBC1D1 (TBC1 (tre-2/USP6, BUB2, cdc16) domain family, member 1)
Signalling relations curated in SPIKE. Organism: Homo sapiens.

- Upstream: AKT1 inhibits (-) TBC1D1 by phosphorylation [Roach 2007, PMID 17274760]
- Interacts with: SMAD2 (Y2H) [PMID 15231748]; UBE2L6 (Y2H) [PMID 19549727]; YWHAG (Y2H) [PMID 15324660, 17145710]